Relations of Homo sapiens MIR3648-1 in Comparative Toxicogenomics Database, through Pathway Commons

MIR3648-1 is affected by aristolochic acid A [PMID 33212167].